3-oxo-homoplatensic-CoA (cpd46963) in ModelSEED biochemistry

formula C41H56N7O20P3S, charge -4, mass 1091.91; SMILES CC(C(=O)CC[C@]1(C)C(=O)C=C[C@]23C[C@H]4C[C@H](O[C@@]4(C)C2)[C@H]31)C(=O)SCCNC(=O)CCNC(=O)[C@H](O)C(C)(C)COP(=O)([O-])OP(=O)([O-])OC[C@H]1O[C@@H](n2cnc3c(N)ncnc32)[C@H](O)[C@@H]1OP(=O)([O-])[O-]; InChIKey QUOZTVOWZOGECP-IJAIWJKYSA-J

MetaCyc CPD-23613

Formed in:
- Propionyl-CoA + platensicyl-CoA <=> CoA + 3-oxo-homoplatensic-CoA (rxn58399)
- NAD + (3S)-3-hydroxy-homoplatensic-CoA <=> NADH + H+ + 3-oxo-homoplatensic-CoA (rxn60608)